# Solrikitug (USAN/INN)
KEGG drug D13085

## Properties
  Formula: C6466H10022N1714O2010S48
  Exact mass: 145378.1291
  Mol weight: 145468.25
  Type: Peptide Monoclonal antibody
  Sequence: (Heavy chain) QVQLVQSGAE VKKPGASVKV SCKASGYIFT DYAMHWVRQA PGQGLEWMGT FIPLLDTSDY AQKFQGRVTM TADTSTSTAY MELRSLRSDD TAVYYCARMG VTHSYVMDAW GQGTLVTVSS ASTKGPSVFP LAPSSKSTSG GTAALGCLVK DYFPEPVTVS WNSGALTSGV HTFPAVLQSS GLYSLSSVVT VPSSSLGTQT YICNVNHKPS NTKVDKKVEP KSCDKTHTCP PCPAPELLGG PSVFLFPPKP KDTLMISRTP EVTCVVVDVS HEDPEVKFNW YVDGVEVHNA KTKPREEQYN STYRVVSVLT VLHQDWLNGK EYKCKVSNKA LPAPIEKTIS KAKGQPREPQ VYTLPPSRDE LTKNQVSLTC LVKGFYPSDI AVEWESNGQP ENNYKTTPPV LDSDGSFFLY SKLTVDKSRW QQGNVFSCSV MHEALHNHYT QKSLSLSPGK (Light chain) EIVLTQSPGT LSLSPGERAT LSCRASQPIS ISVHWYQQKP GQAPRLLIYF ASQSISGIPD RFSGSGSGTD FTLTISRLEP EDFAVYYCQQ TFSLPYTFGQ GTKVEIKRTV AAPSVFIFPP SDEQLKSGTA SVVCLLNNFY PREAKVQWKV DNALQSGNSQ ESVTEQDSKD STYSLSSTLT LSKADYEKHK VYACEVTHQG LSSPVTKSFN RGEC (Disulfide bridge: H22-H96, H147-H203, H223-L214, H229-H'229, H232-H'232, H264-H324, H370-H428, H'22-H'96, H'147-H'203, H'223-L'214, H'264-H'324, H'370-H'428, L23-L88, L134-L194, L'23-L'88, L'134-L'194)

## Efficacy
  Anti-inlammatory, Immunomodulator

## Targets
  CRLF2 (TSLPR)

## Pathways of the targets
  Cytokine-cytokine receptor interaction (hsa04060)
  JAK-STAT signaling pathway (hsa04630)

## Classification
  Target-based classification of drugs > Cytokines and receptors > Cytokine receptors > Interleukin receptors > CRLF2 (TSLPR)

## Comment
  Treatment of immunologic conditions

## Cross-references
  CAS: 2768721-24-8
  PubChem: 507530400
